NOX3
Type: protein
Organism: Homo sapiens
Identifier: Q9HBY0
Protein name: NADPH oxidase 3

Curated causal relations that act on it:
NCF1 (Neutrophil cytosol factor 1) up-regulates the activity of NOX3 by binding.
  Evidence (PMID 12672956; Homo sapiens): Stimulus-induced phosphorylation of p47phox causes a conformational change, by which both PX and SH3 domains become accessible to their membranous targets, phosphoinositides and p22phox, respectively. Cooperation of these two interactions, each being indispensable, enables p47phox to form a stable complex with cytochrome b558 (composed of the two subunit gp91phox and p22phox), leading to activation of the phagocyte NADPH oxidase.

NOXA1 (NADPH oxidase activator 1) up-regulates the activity of NOX3 by binding.
  Evidence (PMID 20943948; Homo sapiens, HEK-293 cell): Tks4 and Tks5 bind NoxA1 through their SH3 domains in a Rac-independent manner NoxO1 is required for full Nox1 and Nox3 oxidase activity at least partially because of its role in the plasma membrane recruitment of the NoxA1 activator protein Tks4 and Tks5 support Nox1- and Nox3-dependent ROS generation